Organism: Homo sapiens

Ligands in cell-cell communication lists:
IL12B+IL23A: listed by CellChatDB (via LIANA), CellPhoneDB (via LIANA), CellPhoneDB v5, Cellinker (via LIANA), ICELLNET (via LIANA), ICELLNET v2, LIANA consensus, OmniPath ligrecextra; Signaling by Interleukin; ligand-receptor; Cytokine: type 1; PMID 12023369, 11114383
IL23A (Interleukin-23 subunit alpha): listed by Cellinker (via LIANA)

Receptor: IL12RB1+IL23R